AvaA, CRW tRNA-dependent cyclodipeptide synthase (MITE MITE0000146; uniprot P9WEJ7, genpept UZP48213.1)

Organism: Aspergillus versicolor
Entry retired

Reaction 1: other
  NC(Cc1c[nH]c2ccccc12)C(=O)O.NC(N)=NCCCC(N)C(=O)O => NC(N)=NCCCC1NC(=O)C(Cc2c[nH]c3ccccc23)NC1=O (L-Arg, L-Trp) [intermediate]
  reaction SMARTS: [#7:1]-[#6:2](-[#6:13](-[#8:15])=[#8:14])-[#6:3]-[#6:4]1:[#6:12]2:[#6:7](:[#6:8]:[#6:9]:[#6:10]:[#6:11]:2):[nH:6]:[#6:5]:1.[#7:16]-[#6:17](-[#6:25](=[#8:27])-[#8:26])-[#6:18]-[#6:19]-[#6:20]-[#7:21]=[#6:22](-[#7:24])-[#7:23]>>[#6:2]1(-[#7:1]-[#6:25](=[#8:27])-[#6:17](-[#7:16]-[#6:13]-1=[#8:14])-[#6:18]-[#6:19]-[#6:20]-[#7:21]=[#6:22](-[#7:23])-[#7:24])-[#6:3]-[#6:4]1:[#6:12]2:[#6:7](:[#6:8]:[#6:9]:[#6:10]:[#6:11]:2):[nH:6]:[#6:5]:1
  evidence: Heterologous expression; doi:10.1038/s41589-022-01246-6

References: doi:10.1038/s41589-022-01246-6